pax10 (ZFIN:ZDB-GENE-081022-10)
GO-CAM causal activity model. Organism: Danio rerio.

Annotated activities:
- pax10 acts causally upstream of or within retina development in camera-type eye [PMID 23359656]